Relations of Homo sapiens METTL14 in Comparative Toxicogenomics Database, through Pathway Commons
This database curates links between chemicals and genes. Its gene-to-gene pairs are inferred by rule, often only because both genes are linked to the same chemical, so the cited papers may not show a direct effect.

METTL14 changes the state of GSK3B [PMID 35226250]; IL18 [PMID 35226250]; IL1B [PMID 35226250]; KCNQ1OT1 [PMID 34648132]; NLRP3 [PMID 35226250].
METTL14 controls expression of ATP13A3 [PMID 36745568]; CASP1 [PMID 35226250]; MIR155HG [PMID 35438468]; MIR7-1 [PMID 34648132]; NLRP3 [PMID 35226250]; TFRC [PMID 34648132].
METTL14 has its expression controlled by MIR7-1 [PMID 34648132].
METTL14 has its state changed by ABCC1 [PMID 12018890, 23052202, 35226250]; AQP7 [PMID 11972053, 32406909]; AQP9 [PMID 11972053, 15336539, 16968895, 19100828, 19341753, 23563754 and 3 more]; AS3MT [PMID 28537708, 32406909, 35226250]; CSF3 [PMID 22940758, 35226250]; CTSL [PMID 23968587, 32406909]; GSTO1 [PMID 16930657, 32406909]; PNP [PMID 12928150, 19248796, 32406909]; SLC2A1 [PMID 17064664, 35226250]; SLCO1B1 [PMID 16479312, 32406909].
METTL14 is affected by Arsenic [PMID 35363433]; Arsenic Trioxide [PMID 35226250]; N-acetyl-L-cysteine [PMID 31004932]; Resveratrol [PMID 23557933]; aristolochic acid A [PMID 33212167]; arsenite(3-) [PMID 32406909]; benzo[a]pyrene [PMID 27901495]; benzo[a]pyrene diol epoxide I [PMID 20018196]; copper(II) oxide [PMID 22077320]; copper(II) sulfate [PMID 19549813]; deoxynivalenol [PMID 31863870]; dicrotophos [PMID 28302478]; ethyl methanesulfonate [PMID 23649840]; fumonisin B1 [PMID 33496827]; ivermectin [PMID 32959892]; lipopolysaccharide [PMID 35438468]; methyl methanesulfonate [PMID 23649840, 26011545]; sodium arsenite [PMID 29361514, 29680375, 30654086, 31004932]; thallium(I) acetate [PMID 36745568]; urethane [PMID 28818685]; valproic acid [PMID 23179753, 29154799].
METTL14 is in a complex with G3BP1; NLRP3.